Lanosterol synthase (ERG7, YHR072W, UniProt P38604); also called 2,3-epoxysqualene--lanosterol cyclase, Oxidosqualene--lanosterol cyclase, OSC

Organism: Saccharomyces cerevisiae S288C
EC: 5.4.99.7
Location: Lipid droplet. Endoplasmic reticulum membrane; Peripheral membrane protein.
General function: Involved in catalytic activity
Specific function: Catalyzes the cyclization of (S)-2,3 oxidosqualene to lanosterol, a reaction that forms the sterol nucleus

Reactions
(S)-2,3-epoxysqualene => Lanosterin

Pathways
Cholesterol biosynthesis and metabolism CE(10:0) (PW002545); Cholesterol biosynthesis and metabolism CE(12:0) (PW002548); Cholesterol biosynthesis and metabolism CE(14:0) (PW002544); Cholesterol biosynthesis and metabolism CE(16:0) (PW002550); Cholesterol biosynthesis and metabolism CE(18:0) (PW002551); Steroid biosynthesis (ec00100)

Metabolites
Lanosterin; lanosterol; (S)-2,3-epoxysqualene

Gene Ontology
Function: isomerase activity; intramolecular transferase activity; catalytic activity

References
PMID 8134375, PMID 8041797, PMID 8091229, PMID 17322287, PMID 1731628, PMID 11706015, PMID 12842197, PMID 14562095, PMID 14562106, PMID 16235265